# GNA12-ITGAV-P2RY2 complex

Organism: Homo sapiens
Source: CORUM
Cell line: human 1321N1 astrocytoma cells
Purification: coimmunoprecipitation
Reference: PMID 17452627

Alpha(v) integrin complexes provide the P2Y2R with access to G12, thereby allowing activation of this heterotrimeric G protein that controls actin cytoskeletal rearrangements required for chemotaxis.

Subunits (3):
- GNA12 (G protein subunit alpha 12): Guanine nucleotide-binding protein subunit alpha-12
- ITGAV (integrin subunit alpha V): Integrin alpha-V
- P2RY2 (purinergic receptor P2Y2): P2Y purinoceptor 2

Synonyms: ITGAV-P2RY2-GNA12 complex
Functions: plasma membrane; G protein-coupled receptor signaling pathway; Rho protein signal transduction; cell migration; G protein-coupled purinergic nucleotide receptor signaling pathway; regulation of stress fiber assembly
